ATP1 (SGD:S000000195)
GO-CAM causal activity model. Organism: Saccharomyces cerevisiae S288C.

Annotated activities:
- ATP1 acts in proton motive force-driven ATP synthesis [PMID 20691145]
Other statements:
- ATP1 (contributes to ATP hydrolysis activity) [PMID 18722382]
- ATP1 (contributes to proton-transporting ATP synthase activity, rotational mechanism) [PMID 20691145]
- ATP1 (located in mitochondrial nucleoid) [PMID 10869431]
- ATP1 (located in mitochondrion) [PMID 16823961]
- ATP1 (part of proton-transporting ATP synthase complex) [PMID 2876995]